Mechanistic interplay of neuroinflammation in epilepsy and comorbid depression
Probiotics and the Gut–Brain Axis: Emerging Therapeutic Strategies for Epilepsy and Depression Comorbidity. Mustafa M. Shokr, et al. Foods. 2025 Sep;14(17). PMC12428310, F1

Mechanistic interplay of neuroinflammation in epilepsy and comorbid depression. This figure illustrates the central role of neuroinflammation in the two-way relationship between epilepsy and depression, emphasizing key molecular and cellular mechanisms. Neuroinflammation causes an imbalance in glutamate and GABA, with HMGB1 contributing to neuronal hyperexcitability. It also activates the Kynurenine Pathway, resulting in serotonin depletion and the production of neurotoxic metabolites like quinolinic acid, which lead to mood dysregulation and seizures. Pro-inflammatory cytokines (TNF-α, IL-6, IL-1β) sustain this inflammation. Oxidative stress, via ROS and NF-κB activation, further intensifies neuroinflammation. Chronic neuroinflammation also disrupts the HPA axis and lowers neurogenesis and BDNF levels, worsening emotional issues and seizure risk. This complex interaction underscores neuroinflammation as a key link in the co-occurrence of epilepsy and depression

Automatic matches of the figure's words to Homo sapiens gene names (unchecked): BDNF, HMGB1, IL1R1, TLR4
